SLC36 family of proton-coupled amino acid transporters
Class: transporter

Members:
1. Proton-coupled Amino acid Transporter 1: SLC36A1 (solute carrier family 36 member 1)
2. Proton-coupled Amino acid Transporter 2: SLC36A2 (solute carrier family 36 member 2)
3. Proton-coupled Amino acid Transporter 3: SLC36A3 (solute carrier family 36 member 3)
4. Proton-coupled Amino acid Transporter 4: SLC36A4 (solute carrier family 36 member 4)